Scheme of PKC, c-Met controls
PKC controls HGF-dependent c-Met traffic, signalling and cell migration. Stéphanie Kermorgant, et al. EMBO J. 2004 Sep 29;23(19):3721-3734. PMC522795, F10

Scheme of PKC, c-Met controls. The figure illustrates the elements in the HGF-induced c-Met pathway under the control of PKC (see Discussion).

Text mining of the figure suggests these Homo sapiens genes: HGF, PRKCA, MAPK3, MAPK1, TG, SLTM
